# Desat2, Desaturase 2 (Drosophila melanogaster)

Lipid-related gene in the LIPID MAPS Proteome Database (LMP008883). Gene ID 41536. UniProt Q9VG68.

Synonyms: 7-11HD; CG5925; desat; desat-2; desat2; desat2/Fad; Dmel\CG5925; ds2; Fad
Map Location: 87B10-87B10
Similarity: Belongs to the fatty acid desaturase family.
GO function: stearoyl-CoA 9-desaturase activity (IEA)
GO process: fatty acid biosynthetic process (IEA)
GO component: integral component of membrane (IEA)
Domains: Fatty acid desaturase, type 1; Fatty acid desaturase, type 1, core